Regulator: CDK11B
Type: protein
Organism: Homo sapiens
Identifier: P21127
Protein name: Cyclin-dependent kinase 11B

Targets:
- CDK11B is a component of CyclinD3/CDK11B (complex). PMID 12082095
- CDK11B up-regulates the activity of EIF3F by phosphorylation at Thr119, Ser46. PMID 19245811
- CDK11B up-regulates the activity of PRPF4 by phosphorylation. PMID 11418604
- CDK11B up-regulates the activity of RBM17 by phosphorylation. PMID 23519612
- CDK11B up-regulates the activity of SRSF1 by phosphorylation. PMID 25529026
- CDK11B up-regulates the activity of THRAP3 by phosphorylation at Ser243. PMID 34526909
- CDK11B down-regulates EIF3F by phosphorylation at Ser46. PMID 12446680
- CDK11B acts, with unknown effect, on EIF3F by phosphorylation at Thr119. PMID 19245811